# Slam-SAP-SHIP complex

Organism: Mus musculus
Source: CORUM
Cell line: lymphocyte
Purification: anti bait coimmunoprecipitation
Reference: PMID 11477403

The authors showed that SHIP appeared to be the intermediate molecule that linked SLAM-SAP to Dok-related adaptors and RasGAP.

Subunits (3):
- Inpp5d (inositol polyphosphate-5-phosphatase D): Phosphatidylinositol 3,4,5-trisphosphate 5-phosphatase 1
- Sh2d1a (SH2 domain containing 1A): SH2 domain-containing protein 1A
- Slamf1 (signaling lymphocytic activation molecule family member 1): Signaling lymphocytic activation molecule

Functions: signaling; immunoglobulin mediated immune response; cytokine activity
